EC 3.2.1.176: cellulose 1,4-beta-cellobiosidase (reducing end) (BRENDA) (part 1 of 6)
BRENDA pathways: cellulose degradation
KEGG pathways: Starch and sucrose metabolism

Wood, T.M.; McCrae, S.I. The cellulase of Trichoderma koningii. Purification and properties of some endoglucanase components with special reference to their action on cellulose when acting alone and in synergism with the cellobiohydrolase (1978), Biochem. J., 171, 61-72.
Organisms: Trichoderma koningii
Protein: CBH 1, CBH 1a
Substrates and products: cellulose + H2O -> cellobiose + D-glucose + cellotriose (product: different combinations and proportions of products depending on organism)

Shoemaker, S.; Watt, K.; Tsitovsky, G.; Cox, R. Characterization and properties of cellulases purified from Trichoderma reesei strain L27 (1983), Bio/Technology, 1, 687-690.
Organisms: Trichoderma reesei
Substrates and products: cellulose + H2O -> cellobiose + D-glucose + cellotriose (product: different combinations and proportions of products depending on organism)

Divne, C.; Stahlberg, J.; Teeri, T.T.; Jones, T.A. High-resolution crystal structures reveal how a cellulose chain is bound in the 50 A long tunnel of cellobiohydrolase I from Trichoderma reesei (1998), J. Mol. Biol., 275, 309-325.
Organisms: Trichoderma reesei
Protein: cbh1 (P62694)
Substrates and products: cellulose + H2O -> cellobiose + D-glucose + cellotriose

Woodward, J.; Brown, J.P.; Evans, B.R.; Affholter, K.A. Papain digestion of crude Trichoderma reesei cellulase: purification and properties of cellobiohydrolase I and II core proteins (1994), Biotechnol. Appl. Biochem., 19, 141-153.
Organisms: Trichoderma reesei
Protein: CBH I, CBH II
Substrates and products: p-nitrophenyl-beta-D-cellobioside + H2O -> p-nitrophenol + cellobiose
Source tissue: commercial preparation
Purification: CBH I and CBH II

Kruus, K.; Andreacchi, A.; Wang, W.K.; Wu, J.H.D. Product inhibition of the recombinant CelS, and exoglucanase component of the Clostridium thermocellum cellulosome (1995), Appl. Microbiol. Biotechnol., 44, 399-404.
Organisms: Acetivibrio thermocellus
Protein: celS (A3DH67)
Substrates and products: avicel + H2O -> cellobiose; cellopentaose + H2O -> cellobiose + cellotriose; cellulose + H2O -> ?; cellulose + H2O -> cellobiose + D-glucose + cellotriose
Inhibitors (-): arbutin (20 mg/ml, 30% inhibition); cellobiose (inhibits recombinant CelS activity on cellopentaose. Complete inhibition at 10 mg/ml cellobiose. Cellobiose appeared to inhibit the CelS activity through a competitive mechanism. The inhibition is relieved when beta-glucosidase is added, presumably because of the conversion of cellobiose into glucose); lactose (inhibits recombinant CelS activity on cellopentaose, 81% inhibition at 20 mg/ml lactose)
KM: 1.4 mM for cellopentaose (pH 5.7, temperature not specified in the publication)
Function: physiological function (CelS is the exoglucanase component of the Clostridium thermocellum cellulosome multicomponent cellulase complex)
pH optimum: 5.7 (assay at)
Temperature optimum: 60 °C
Cloning: cloned in Escherichia coli; expression in Escherichia coli
Names used: celS

Stahlberg, J.; Divne, C.; Koivula, A.; Piens, K.; Claeyssens, M.; Teeri, T.T.; Jones, T.A. Activity studies and crystal structures of catalytically deficient mutants of cellobiohydrolase I from Trichoderma reesei (1996), J. Mol. Biol., 264, 337-349.
Organisms: Trichoderma reesei, Trichoderma reesei CBH I
Protein: CBH I [Trichoderma reesei, Trichoderma reesei CBH I]
Substrates and products: 2-chloro-4-nitrophenyl-beta-lactoside -> ? [Trichoderma reesei, Trichoderma reesei CBH I]
KM: 0.46 mM for 2-chloro-4-nitrophenyl-beta-lactoside [Trichoderma reesei]; 0.57 mM for 2-chloro-4-nitrophenyl-beta-lactoside (D214N) [Trichoderma reesei]; 0.68 mM for 2-chloro-4-nitrophenyl-beta-lactoside (E212Q) [Trichoderma reesei]; 0.78 mM for 2-chloro-4-nitrophenyl-beta-lactoside (E217Q) [Trichoderma reesei]
Variants: D214N (impaired catalytic activity) [Trichoderma reesei]; E212Q (impaired catalytic activity) [Trichoderma reesei]; E217Q (impaired catalytic activity) [Trichoderma reesei]
Crystal structure: engineered enzymes [Trichoderma reesei]

Morag, E.; Halevy, I.; Bayer, E.A.; Lamed, R. Isolation and properties of a major cellobiolhydrolase from the cellulosome of Clostridium thermocellum (1991), J. Bacteriol., 173, 4155-4162.
Organisms: Acetivibrio thermocellus
Substrates and products: carboxymethylcellulose + H2O -> glucose + cellobiose + cellutetraose; cellulose + H2O -> cellobiose + D-glucose + cellotriose; xylan + H2O -> xylobiose + xylotetraose + xylohexaose
Inhibitors (-): cellobiose; Fe3+; Zn2+
Subunits: x * 75000, SDS-PAGE
Molecular weight: 75000 Da (x * 75000, SDS-PAGE)
Stability: Ca2+ and cysteine stabilizes

Becker, D.; Braet, C.; Brumer, H.3rd.; Claeyssens, M.; Divne, C.; Fagerstrom, B.R.; Harris, M.; Jones, T.A.; Kleywegt, G.J.; Koivula, A.; Mahdi, S.; Piens, K.; Sinnott, M.L.; Stahlberg, J.; Teeri, T.T.; Underwood, M.; Wohlfahrt, G. Engineering of a glycosidase family 7 cellobiohydrolase to more alkaline pH optimum: the pH behaviour of Trichoderma reesei Cel7A and its E223S/A224H/L225V/T226A/D262G mutant (2001), Biochem. J., 356, 19-30.
Organisms: Trichoderma reesei
Protein: cbh1 (P62694)
Substrates and products: 2-chloro-4-nitrophenyl lactoside + H2O -> 2-chloro-4-nitrophenol + ?; 3,4-dinitrophenyl lactoside + H2O -> 3,4-dinitrophenol + ?
Inhibitors (-): cellobiose (competitive with wild-type enzyme, mixed inhibition with mutant enzyme)
Ki: 0.02 mM for cellobiose (25°C, wild-type enzyme); 0.755 mM for cellobiose (25°C, E223S/A224H/L225V/T226A/D262G mutant)
KM: 11 mM for 3,4-dinitrophenyl-cellobioside (25°C, pH 7, wild-type); 14 mM for 3,4-dinitrophenyl-cellobioside (25°C, pH 5, wild-type); 48 mM for 3,4-dinitrophenyl-cellobioside (25°C, pH 5, E223S/A224H/L225V/T226A/D262G mutant); 161 mM for 3,4-dinitrophenyl-cellobioside (25°C, pH 7, E223S/A224H/L225V/T226A/D262G mutant); 380 mM for 3,4-dinitrophenyl-lactoside (25°C, pH 5, wild-type); 543 mM for 3,4-dinitrophenyl-lactoside (25°C, pH 5, E223S/A224H/L225V/T226A/D262G mutant)
Variants: E223S/A224H/L225V/T226A/D262G (mutant has a more alkaline pH optimum)
pH stability: 2-7 (enzyme is stable at pH 3-7 at 37°C, but loses 90% of activity at pH 2 after 20 min)
Thermal stability: 50 °C (enzyme retains full activity between pH 4 and 6, but is rapidly inactivated at lower pH values)
Crystal structure: hanging drop vapor diffusion method

Miettinen-Oinonen, A.; Londesborough, J.; Joutsjoki, V.; Lantto, R.; Vehmaanpera, J. Three cellulases from Melanocarpus albomyces for textile treatment at neutral pH (2004), Enzyme Microb. Technol., 34, 332-341.
Organisms: Melanocarpus albomyces, Melanocarpus albomyces ALKO4237
Substrates and products: enzyme has detectable cellobiohydrolase activity at pH 5 and pH 7, releases reducing sugars from filter paper and acid swollen Solca Floc-cellulose at acidic pH, enzyme has no endoglucanase activity [Melanocarpus albomyces, Melanocarpus albomyces ALKO4237]
Molecular weight: 50000 Da (SDS-PAGE) [Melanocarpus albomyces]
Purification: homogeneity [Melanocarpus albomyces]

Irwin, D.C.; Zhang, S.; Wilson, D.B. Cloning, expression and characterization of a family 48 exocellulase, Cel48A, from Thermobifida fusca (2000), Eur. J. Biochem., 267, 4988-4997.
Organisms: Thermobifida fusca
Protein: Q9XCD4
Substrates and products: cellopentaose + H2O -> cellotriose + cellobiose; cellotetraose + H2O -> 2 cellobiose; cellulose + H2O -> cellobiose + ?; Cel48A does not cleave cellotriose. No reaction at all with 4-methylumbelliferyl cellobioside and very low activity with 4-methylumbelliferyl cellotrioside
Inhibitors (-): cellobiose
Post-translational modification: no glycoprotein
pH optimum: 6-6.5 (hydrolysis of swollen cellulose)
pH range: 5-9 (pH 5: about 45% of maximal activity, pH 9.0: about 45% of maximal activity)
pI: 4 (isoelectric focusing); 4.2 (calculated from sequence)
Thermal stability: 60 °C (17 h, 67% loss of activity)
Cloning: cloned into Escherichia coli and Streptomyces lividans
Purification: the enzyme and catalytic domain alone are each expressed in and purified from Streptomyces lividans
Names used: Cel48A (the enzyme is a family 48 exocellulase)

Sanchez, M.M.; Pastor, F.I.; Diaz, P. Exo-mode of action of cellobiohydrolase Cel48C from Paenibacillus sp. BP-23. A unique type of cellulase among Bacillales (2003), Eur. J. Biochem., 270, 2913-2919.
Organisms: Paenibacillus sp., Paenibacillus sp. BP-23
Protein: cel48C (Q8KKF7) [Paenibacillus sp., Paenibacillus sp. BP-23]
Substrates and products: 4-nitrophenyl cellopentaoside + H2O -> 4-nitrophenyl-cellobioside + cellotriose [Paenibacillus sp., Paenibacillus sp. BP-23]; 4-nitrophenyl cellotetraoside + H2O -> 4-nitrophenyl cellobioside + cellobiose [Paenibacillus sp., Paenibacillus sp. BP-23]; cellodextrin + H2O -> ? [Paenibacillus sp., Paenibacillus sp. BP-23]; cellulose + H2O -> cellobiose + D-glucose + cellotriose (acid-swollen cellulose, bacterial microcrystlline cellulose) [Paenibacillus sp., Paenibacillus sp. BP-23]; no activity on carboxymethyl cellulose, cellobiose, cellotriose or 4-methylumbelliferyl alpha-D-glucoside [Paenibacillus sp., Paenibacillus sp. BP-23]
Specific activity: 0.00188 µmol/min/mg (bacterial microcrystalline cellulose as substrate) [Paenibacillus sp.]; 0.00488 µmol/min/mg (acid swollen cellulose as substrate) [Paenibacillus sp.]
Molecular weight: 118000 Da (calculated from amino acid sequence) [Paenibacillus sp.]; 122000 Da (SDS-PAGE) [Paenibacillus sp.]
pH optimum: 6 [Paenibacillus sp.]
Temperature optimum: 45 °C [Paenibacillus sp.]
pI: 4.9 (calculated from amino acid sequence) [Paenibacillus sp.]
Purification: homogeneity [Paenibacillus sp.]

Boer, H.; Koivula, A. The relationship between thermal stability and pH optimum studied with wild-type and mutant Trichoderma reesei cellobiohydrolase Cel7A (2003), Eur. J. Biochem., 270, 841-848.
Organisms: Trichoderma reesei, Trichoderma reesei ALKO2877
Substrates and products: 4-methylumbelliferyl-beta-D-lactoside + H2O -> ? [Trichoderma reesei, Trichoderma reesei ALKO2877]
Variants: E217Q (stability similar to wild-type enzyme, catalytically inactive) [Trichoderma reesei]; E223S/A224H/L225V/T226A/D262G (mutant has a more alkaline pH optimum, mutation destabilizes the protein fold at both acidic and alkaline pH) [Trichoderma reesei]
pH stability: 3.5-5.6 (optimal stability, gradual decrease in stability at more alkaline pH values) [Trichoderma reesei]
Stability: cellotetraose stabilizes the protein fold [Trichoderma reesei]
Purification: wild-type and mutants [Trichoderma reesei]

Stahlberg, J.; Henriksson, H.; Divne, C.; Isaksson, R.; Pettersson, G.; Johansson, G.; Jones, T.A. Structural basis for enantiomer binding and separation of a common beta-blocker: crystal structure of cellobiohydrolase Cel7A with bound (S)-propranolol at 1.9 A resolution (2001), J. Mol. Biol., 305, 79-93.
Organisms: Trichoderma reesei
Protein: cbh1 (P62694)
Variants: E212Q (no enantioselectivity); E217Q (no enantioselectivity)
Crystal structure: catalytic domain, cocrystallized with the (S)-enantiomer of the beta-blocker propranolol
Names used: Cel7A

Guimaraes, B.G.; Souchon, H.; Lytle, B.L.; David Wu, J.H.; Alzari, P.M. The crystal structure and catalytic mechanism of cellobiohydrolase CelS, the major enzymatic component of the Clostridium thermocellum Cellulosome (2002), J. Mol. Biol., 320, 587-596.
Organisms: Acetivibrio thermocellus
Protein: celS (P0C2S5)
Reaction and mechanism: 2 cellohexaose + 2 H2O = 2 cellotriose + cellotetraose + cellobiose (mechanism)
Natural substrates and products: role in the cellusome, an active cellulase system
Substrates and products: cellohexaose + H2O -> cellobiose + cellotetraose
Crystal structure: catalytic domain in complex with cellohexaose and cellobiose; crystals of truncated CelS in complex with cellobiose are obtained by ammonium sulfate precipitation, crystal structure of the catalytic domain of Clostridium thermocellum CelS in complex with oligosaccharides
Names used: celS

Zverlov, V.V.; Velikodvorskaya, G.A.; Schwarz, W.H. A newly described cellulosomal cellobiohydrolase, CelO, from Clostridium thermocellum: investigation of the exo-mode of hydrolysis, and binding capacity to crystalline cellulose (2002), Microbiology, 148, 247-255.
Organisms: Acetivibrio thermocellus, Acetivibrio thermocellus F7
Protein: celO (Q9L3J2) [Acetivibrio thermocellus, Acetivibrio thermocellus F7]
Substrates and products: 4-nitrophenyl beta-D-cellotetraoside + H2O -> ? (enzyme activity starts from the reducing end in a processive mode after making random cuts) [Acetivibrio thermocellus, Acetivibrio thermocellus F7]; 4-nitrophenyl cellotrioside + H2O -> cellobiose + 4-nitrophenyl beta-D-glucoside [Acetivibrio thermocellus, Acetivibrio thermocellus F7]; beta-glucan + H2O -> ? (from barley) [Acetivibrio thermocellus, Acetivibrio thermocellus F7]; carboxymethyl cellulose + H2O -> ? [Acetivibrio thermocellus, Acetivibrio thermocellus F7]; cellodextrin + H2O -> ? [Acetivibrio thermocellus, Acetivibrio thermocellus F7]; cellooligosaccharide + H2O -> cellobiose [Acetivibrio thermocellus, Acetivibrio thermocellus F7]; cellotetraose + H2O -> 2 cellobiose [Acetivibrio thermocellus, Acetivibrio thermocellus F7]; cellulose + H2O -> cellobiose + ? [Acetivibrio thermocellus]; cellulose + H2O -> cellobiose + ? (the recombinant gene product is active on cellodextrins, barley beta-glucan, carboxymethylcellulose and insoluble cellulose. Cellobiose is the only product released from amorphic and crystalline cellulose, cellotetraose and higher cellooligosaccharides. The cleavage pattern of p-nitrophenyl beta-D-cellotetraoside, blockage of the hydrolysis of NaBH4-reduced cellopentaose and the reduction in substrate viscosity suggests activity from the reducing end in a processive mode after making random cuts. Binding to insoluble, i.e. amorphous, and crystalline cellulose is mediated by the carbohydrate-binding module CBM3b, with a preference for the crystalline substrate) [Acetivibrio thermocellus, Acetivibrio thermocellus F7]; rCelO completely lacks chromogenic activity on the p-nitrophenyl-cellodextrins from p-nitrophenyl glucoside to 4-nitrophenyl cellopentaoside [Acetivibrio thermocellus, Acetivibrio thermocellus F7]; phosphoric acid swollen cellulose + H2O -> ? [Acetivibrio thermocellus]
Specific activity: 2.1 µmol/min/mg (with phosphoric acid swollen cellulose as substrate) [Acetivibrio thermocellus]; 7.5 µmol/min/mg (with carboxymethylcellulose as substrate) [Acetivibrio thermocellus]; 340 µmol/min/mg (with barley beta-glucan as substrate) [Acetivibrio thermocellus]
Function: physiological function (the enzyme was a component of the cellulosome complex) [Acetivibrio thermocellus]
Subunits: x * 75244, calculated from sequence [Acetivibrio thermocellus]
Molecular weight: 75240 Da (calculated from nucleic acid sequence) [Acetivibrio thermocellus]; 75244 Da (x * 75244, calculated from sequence) [Acetivibrio thermocellus]
pH optimum: 6.6 [Acetivibrio thermocellus]
Temperature optimum: 65 °C [Acetivibrio thermocellus]
Cloning: native enzyme and truncated versions [Acetivibrio thermocellus]
Purification: recombinant enzyme and truncated versions, homogeneity [Acetivibrio thermocellus]
Names used: CelO [Acetivibrio thermocellus]; Ct-Cel5F [Acetivibrio thermocellus]

Piens, K.; Stahlberg, J.; Nerinckx, W.; Teeri, T.T.; Claeyssens, M. Structure-reactivity studies of Trichoderma reesei cellobiohydrolase Cel7A (2004), Am. Chem. Soc. Symp. Ser., 889, 207-226.
Organisms: Trichoderma reesei
Reaction and mechanism: 2 cellohexaose + 2 H2O = 2 cellotriose + cellotetraose + cellobiose (double-displacement mechanism, transition states, formation of an glycosyl-enzyme intermediate, structure-reactivity studies, the catalytic triad is formed by Glu212, Asp214, and Glu217, the glycosylation step is rate-limiting, overview)
Natural substrates and products: cellulose + H2O -> cellobiose + ? (the enzyme hydrolyzes beta-1,4-linkages)
Substrates and products: 2,4-dinitrophenyl beta-cellobioside + H2O -> 2,4-dinitrophenol + beta-cellobiose; 2,4-dinitrophenyl beta-glucopyranoside + H2O -> 2,4-dinitrophenol + beta-D-glucose; 2,4-dinitrophenyl beta-lactoside + H2O -> 2,4-dinitrophenol + beta-lactose; 2-chloro-4-nitrophenyl beta-cellobioside + H2O -> 2-chloro-4-nitrophenol + beta-cellobiose; 2-chloro-4-nitrophenyl beta-lactoside + H2O -> 2-chloro-4-nitrophenol + beta-lactose; 4-bromophenyl beta-cellobioside + H2O -> 4-bromophenol + beta-cellobiose; 4-bromophenyl beta-glucopyranoside + H2O -> 4-bromophenol + beta-D-glucose; 4-bromophenyl beta-lactoside + H2O -> 4-bromophenol + beta-lactose; 4-methylumbelliferyl beta-lactoside + H2O -> 4-methylumbelliferol + beta-lactose; 4-nitrophenyl beta-cellobioside + H2O -> 4-nitrophenol + beta-cellobiose; 4-nitrophenyl beta-glucopyranoside + H2O -> 4-nitrophenol + beta-D-glucose; 4-nitrophenyl beta-lactoside + H2O -> 4-nitrophenol + beta-lactose; structure-reactivity studies
KM: detailed kinetic analysis of wild-type enzyme and mutants E212Q, D214N, and E217Q; 0.21 mM for 4-nitrophenyl beta-lactoside (pH 5.7, 37°C, mutant E217Q); 0.22 mM for 4-nitrophenyl beta-lactoside (pH 5.7, 37°C, wild-type enzyme); 0.27 mM for 4-nitrophenyl beta-lactoside (pH 5.7, 37°C, mutant E212Q); 0.37 mM for 4-nitrophenyl beta-lactoside (pH 5.7, 37°C, mutant D214N); 0.46 mM for 2-chloro-4-nitrophenyl beta-lactoside (pH 5.7, 37°C, wild-type enzyme); 0.52 mM for 4-methylumbelliferyl beta-lactoside (pH 5.7, 37°C, wild-type enzyme); 0.52 mM for 4-bromophenyl beta-lactoside (pH 5.7, 37°C, wild-type enzyme); 0.53 mM for 4-methylumbelliferyl beta-lactoside (pH 5.7, 37°C, mutant E212Q); 0.55 mM for 2,4-dinitrophenyl beta-lactoside (pH 5.7, 37°C, wild-type enzyme); 0.57 mM for 2-chloro-4-nitrophenyl beta-lactoside (pH 5.7, 37°C, mutant D214N); 0.61 mM for 2,4-dinitrophenyl beta-lactoside (pH 5.7, 37°C, mutant E217Q); 0.65 mM for 4-methylumbelliferyl beta-lactoside (pH 5.7, 37°C, mutant E217Q); 0.67 mM for 2,4-dinitrophenyl beta-lactoside (pH 5.7, 37°C, mutant D214N); 0.68 mM for 2-chloro-4-nitrophenyl beta-lactoside (pH 5.7, 37°C, mutant E212Q); 0.78 mM for 2-chloro-4-nitrophenyl beta-lactoside (pH 5.7, 37°C, mutant E217Q); 0.79 mM for 4-methylumbelliferyl beta-lactoside (pH 5.7, 37°C, mutant D214N)
kcat: 0.00066 s-1 for 4-nitrophenyl beta-lactoside (pH 5.7, 37°C, mutant E217Q); 0.0041 s-1 for 4-nitrophenyl beta-lactoside (pH 5.7, 37°C, mutant E212Q); 0.0063 s-1 for 2-chloro-4-nitrophenyl beta-lactoside (pH 5.7, 37°C, mutant E212Q); 0.0073 s-1 for 4-methylumbelliferyl beta-lactoside (pH 5.7, 37°C, mutant E217Q); 0.035 s-1 for 2-chloro-4-nitrophenyl beta-lactoside (pH 5.7, 37°C, mutant E217Q); 0.042 s-1 for 4-nitrophenyl beta-lactoside (pH 5.7, 37°C, mutant D214N); 0.063 s-1 for 4-methylumbelliferyl beta-lactoside (pH 5.7, 37°C, mutant E212Q); 0.15 s-1 for 2-chloro-4-nitrophenyl beta-lactoside (pH 5.7, 37°C, mutant D214N); 1.7 s-1 for 4-bromophenyl beta-lactoside (pH 5.7, 37°C, wild-type enzyme); 2.3 s-1 for 4-methylumbelliferyl beta-lactoside (pH 5.7, 37°C, mutant D214N); 2.9 s-1 for 2,4-dinitrophenyl beta-lactoside (pH 5.7, 37°C, mutant D214N); 3.5 s-1 for 4-nitrophenyl beta-lactoside (pH 5.7, 37°C, wild-type enzyme); 12.2 s-1 for 2,4-dinitrophenyl beta-lactoside (pH 5.7, 37°C, mutant E217Q); 12.8 s-1 for 2-chloro-4-nitrophenyl beta-lactoside (pH 5.7, 37°C, wild-type enzyme); 47 s-1 for 4-methylumbelliferyl beta-lactoside (pH 5.7, 37°C, wild-type enzyme); 104 s-1 for 2,4-dinitrophenyl beta-lactoside (pH 5.7, 37°C, wild-type enzyme)
Localisation: extracellular (the enzyme is secreted)
Variants: D214N (site-directed mutagenesis, the mutant shows reduced activity and altered kinetics compared to the wild-type enzyme); E212Q (site-directed mutagenesis, the mutant shows reduced activity and altered kinetics compared to the wild-type enzyme); E217Q (site-directed mutagenesis, the mutant shows reduced activity and altered kinetics compared to the wild-type enzyme)
Subunits: structure-reactivity studies of wild-type enzyme and mutants E212Q, D214N, and E217Q, preparation of enzyme catalytic core domains of wild-type and mutant enzymes by papain treatment
pH optimum: 5.7 (assay at)
Temperature optimum: 37 °C (assay at)
Names used: Cel7A; cellobiohydrolase

Kipper, K.; Vaeljamaee, P.; Johansson, G. Processive action of cellobiohydrolase Cel7A from Trichoderma reesei is revealed as burst kinetics on fluorescent polymeric model substrates (2005), Biochem. J., 385, 527-535.
Organisms: Trichoderma reesei, Trichoderma reesei QM9414
Substrates and products: cellulose + H2O -> cellobiose + ? (Cel7A acts on labelled bacterial cellulose, bacterial microcrystalline cellulose and endoglucanase-pretreated bacterial cellulose respectively) [Trichoderma reesei, Trichoderma reesei QM9414]
Specific activity: the processive action of reducing-end-specific Trichoderma reesei cellobiohydrolase Cel7A on derivatized cellulose model substrates allows to perform an active-site titration, which in turn can be used to quantify the processivity of the enzyme [Trichoderma reesei]
Names used: Cel7A [Trichoderma reesei]

Sanchez, M.M.; Irwin, D.C.; Pastor, F.I.; Wilson, D.B.; Diaz, P. Synergistic activity of Paenibacillus sp. BP-23 cellobiohydrolase Cel48C in association with the contiguous endoglucanase Cel9B and with endo- or exo-acting glucanases from Thermobifida fusca (2004), Biotechnol. Bioeng., 87, 161-169.
Organisms: Paenibacillus sp., Paenibacillus sp. BP-23
Natural substrates and products: cellulose + H2O -> cellobiose + ? (cellulolytic enzyme, the enzyme is active on most cellulosic substrates) [Paenibacillus sp., Paenibacillus sp. BP-23]
Substrates and products: cellulose + H2O -> cellobiose + ? [Paenibacillus sp., Paenibacillus sp. BP-23]
Activators (+): wild-type and recombinant endoglucanases Cel9B and Cel48C associated with endo- or exo-acting glucanases from Thermobifida fusca synergistically enhance the enzyme activity, optimization, overview [Paenibacillus sp.]
Cloning: functional expression of Cel9B and Cel48C in Escherichia coli [Paenibacillus sp.]
Application: paper production (wild-type and recombinant endoglucanases Cel9B and Cel48C associated with endo- or exo-acting glucanases from Thermobifida fusca synergistically enhance the enzyme activity useful in pulpe and paper manufacturing, optimization, overview) [Paenibacillus sp.]
Names used: Cel48C [Paenibacillus sp.]; Cel9B [Paenibacillus sp.]; cellobiohydrolase [Paenibacillus sp.]

Gusakov, A.V.; Sinitsyn, A.P.; Salanovich, T.N.; Bukhtojarov, F.E.; Markov, A.V.; Ustinov, B.B.; van Zeijl, C.; Punt, P.; Burlingame, R. Purification, cloning and characterisation of two forms of thermostable and highly active cellobiohydrolase I (Cel7A) produced by the industrial strain of Chrysosporium lucknowense (2005), Enzyme Microb. Technol., 36, 57-69.
Organisms: Chrysosporium lucknowense
Protein: gene cbh1, wild-type and mutant industrial strain, full-length and mutant enzyme forms
Substrates and products: avicel + H2O -> ?; cellulose + H2O -> beta-D-cellobiose (from cotton); the full-length and mutant enzyme forms show similar substrate specificities
Variants: isolation of the truncated catalytic core enzyme form 2 lacking the cellulose binding module and the major part of glycosylated linker from a mutant strain
Subunits: x * 65000, full-length enzyme form 1, SDS-PAGE, x * 52000, truncated catalytic core enzyme form 2, SDS-PAGE; peptide sequencing of Cel7A and CBH I
Molecular weight: 52000 Da (x * 65000, full-length enzyme form 1, SDS-PAGE, x * 52000, truncated catalytic core enzyme form 2, SDS-PAGE); 65000 Da (x * 65000, full-length enzyme form 1, SDS-PAGE, x * 52000, truncated catalytic core enzyme form 2, SDS-PAGE)
pH optimum: 5-5.5 (full-length and mutant enzyme forms)
pI: 4.5 (full-length and mutant enzyme forms)
Thermal stability: the full-length enzyme form is more thermostable than the truncated mutant enzyme form; 50 °C (24 h, stable, full-length and mutant enzyme forms); 60 °C (7 h, 90% remaining activity of the full-length enzyme form); 65 °C (3 h, 50% remaining activity of the full-length enzyme form)
Cloning: gene cbh1, DNA and amino acid sequence determination
Names used: CBH I; Cel7A; cellobiohydrolase I; the enzyme Cel7A probably belongs to the cellobiohydrolase family 7

Ubhayasekera, W.; Munoz, I.G.; Vasella, A.; Stahlberg, J.; Mowbray, S.L. Structures of Phanerochaete chrysosporium Cel7D in complex with product and inhibitors (2005), FEBS J., 272, 1952-1964.
Organisms: Phanerodontia chrysosporium
Protein: cbh1-4 (Q7LIJ0) (White Rot fungus, Cel7D is the major cellulase)
Reaction and mechanism: 2 cellohexaose + 2 H2O = 2 cellotriose + cellotetraose + cellobiose (substrate binding structure analysis of Cel7D)
Natural substrates and products: cellulose + H2O -> cellobiose + ?
Substrates and products: substrate binding structure analysis of Cel7D
Inhibitors (-): Ca2+; cellobioimidazole (i.e. (5R,6R,7S,8S)-6-(beta-D-glucopyranosyloxy)-5,6,7,8-tetrahydro-5-[(hydroxy)methyl]imidazol[1,2a] pyridine-7,8-diol, the disaccharide binds in the glycosyl-binding subsites +1 and +2 close to the exit of the cellulose-binding tunnel/cleft of Cel7D, binding structure analysis); lactose (the disaccharide binds in the glycosyl-binding subsites +1 and +2 close to the exit of the cellulose-binding tunnel/cleft of Cel7D, binding structure analysis); methyl (4S)-beta-cellobiosyl-4-thio-beta-cellobioside (a thio-linked substrate analogue, the disaccharide binds in the glycosyl-binding subsites +1 and +2 close to the exit of the cellulose-binding tunnel/cleft of Cel7D, binding structure analysis); Tris
Localisation: extracellular (secretion of Cel7D to the medium)
Post-translational modification: glycoprotein (Cel7D)
Variants: E217Q (inactive mutant)
pH optimum: 7 (assay at)
Temperature optimum: 30 °C (assay at)
Crystal structure: deglycosylated Cel7D complexed with cellobiose, or with inhibitors cellobioimidazole, lactose, or methyl (4S)-beta-cellobiosyl-4-thio-beta-cellobioside, hanging drop vapour diffusion method, 18 mg/ml protein in 10 mM Tris-HCl, pH 7.0, 5 mM CaCl2, 15-22.5% PEG 5000, and 12% glycerol, soaking of crystals in ligand solution containing 10 mM ligand, X-ray diffraction structure determination and analysis at -173°C and 1.7-1.8 A resolution
Names used: Cel7D; the enzyme Cel7D belongs to the glycoside hydrolase family 7

Wu, B.; Zhao, Y.; Gao, P.J. Estimation of cellobiohydrolase I activity by numerical differentiation of dynamic ultraviolet spectroscopy (2006), Acta Biochim. Biophys. Sin., 38, 372-378.
Organisms: Trichoderma pseudokoningii, Trichoderma pseudokoningii S-38
Substrates and products: p-nitrophenyl beta-D-cellobioside + H2O -> p-nitrophenol + beta-D-cellobiose [Trichoderma pseudokoningii, Trichoderma pseudokoningii S-38]
Molecular weight: 66000 Da (SDS-PAGE) [Trichoderma pseudokoningii]
pH optimum: 4.8 [Trichoderma pseudokoningii]
Temperature optimum: 50 °C [Trichoderma pseudokoningii]
Names used: 1,4-beta-D-glucan cellobiohydrolase I [Trichoderma pseudokoningii]; CBH I [Trichoderma pseudokoningii]; cellobiohydrolase I [Trichoderma pseudokoningii]; exoglucanase [Trichoderma pseudokoningii]

Parkkinen, T.; Koivula, A.; Vehmaanperae, J.; Rouvinen, J. Preliminary X-ray analysis of cellobiohydrolase Cel7B from Melanocarpus albomyces (2007), Acta Crystallogr. Sect. F, 63, 754-757.
Organisms: Melanocarpus albomyces
Molecular weight: 47500 Da (estimated from amino acid sequence)
Crystal structure: hanging drop vapour diffusion method with 12% PEG 8000, 0.1 M sodium cacodylate pH 6.5 and 0.1 M calcium chloride
Names used: Cel7B; cellobiohydrolase

Lahjouji, K.; Storms, R.; Xiao, Z.; Joung, K.B.; Zheng, Y.; Powlowski, J.; Tsang, A.; Varin, L. Biochemical and molecular characterization of a cellobiohydrolase from Trametes versicolor (2007), Appl. Microbiol. Biotechnol., 75, 337-346.
Organisms: Trametes versicolor
Substrates and products: no detectable hydrolysis is observed with carboxymethylcellulose, laminarin and p-nitrophenyl beta-D-glucopyranoside; p-nitrophenyl beta-D-cellobioside + H2O -> p-nitrophenol + cellobiose
KM: 0.58 mM for p-nitrophenyl beta-D-cellobioside
Molecular weight: 55000 Da (SDS-PAGE)
pH optimum: 5
Temperature optimum: 40 °C
pH stability: 3-9
Thermal stability: 50-60 °C (unstable at temperatures lower than 50°C, retains about 80% of its activity after a 30 min incubation at 50°C and is completely inactivated after a 30 min pre-incubation at or above 60°C)
Cloning: expressed in Aspergillus niger
Purification: Superdex 75 gel filtration and Mono-Q column chromatography
Names used: CBH; Cel7A; cellobiohydrolase; exo-1,4-beta-glucanase

Voutilainen, S.P.; Boer, H.; Linder, M.B.; Puranen, T.; Rouvinen, J.; Vehmaanperae, J.; Koivula, A. Heterologous expression of Melanocarpus albomyces cellobiohydrolase Cel7B, and random mutagenesis to improve its thermostability (2007), Enzyme Microb. Technol., 41, 234-243.
Organisms: Melanocarpus albomyces
Substrates and products: 4-methylumbelliferyl beta-lactoside + H2O -> 4-methylumbelliferone + lactose; avicel + H2O -> cellobiose + ?
Variants: A163T (improved thermostability); A30T (mutant shows improved unfolding temperature by 1.5°C compared to the wild type enzyme (64.5°C)); A3D (improved thermostability); D411G (improved thermostability); G184D (mutant has higher specific activity and shows wild type unfolding temperature (64.5°C)); G346D (improved thermostability); G386V (improved thermostability); G75D (improved thermostability); P114T (improved thermostability); R166Q (improved thermostability); S290T (mutant has slightly lower specific activity and shows improved unfolding temperature by 3.5°C compared to the wild type enzyme (64.5°C)); T56S (improved thermostability); Y100N (improved thermostability)
Molecular weight: 47500 Da (SDS-PAGE)
Temperature optimum: 55 °C
pI: 4 (pI around 4, isoelectric focusing)
Cloning: expressed in Saccharomyces cerevisiae strain NY179
Purification: DEAE Sepharose FF column chromatography
Names used: Cel7B; cellobiohydrolase

Igarashi, K.; Wada, M.; Hori, R.; Samejima, M. Surface density of cellobiohydrolase on crystalline celluloses. A critical parameter to evaluate enzymatic kinetics at a solid-liquid interface (2006), FEBS J., 273, 2869-2878.
Organisms: Trichoderma viride
Substrates and products: cellulose + H2O -> cellobiose + ? (cellulose Ialpha from Cladophora sp. and cellulose Ibeta from Halocynthia roretzi)
Names used: Cel7A (formerly known as cellobiohydrolase I); cellobiohydrolase

Igarashi, K.; Wada, M.; Samejima, M. Activation of crystalline cellulose to cellulose III(I) results in efficient hydrolysis by cellobiohydrolase (2007), FEBS J., 274, 1785-1792.
Organisms: Trichoderma viride
Substrates and products: avicel + H2O -> cellobiose + ?
Names used: Cel7A; cellobiohydrolase I

Ding, S.; Ge, W.; Buswell, J.A. Cloning of multiple cellulase cDNAs from Volvariella volvacea and their differential expression during substrate colonization and fruiting (2006), FEMS Microbiol. Lett., 263, 207-213.
Organisms: Volvariella volvacea
Protein: cbhII-I (Q6E5B1), cbhI-II (Q6E5B2), cbhI-I (Q6E5B3) (cbhII-I (Q6E5B1): cellobiohydrolase II-I; cbhI-II (Q6E5B2): cellobiohydrolase I-II; cbhI-I (Q6E5B3): cellobiohydrolase I-I)
Cloning: expressed in Escherichia coli XL-1 Blue cells
Names used: CBH; cellobiohydrolase I-I; cellobiohydrolase I-II; cellobiohydrolase II-I